MNXR138597: Glucan 1,3-alpha-glucosidase (asnglcnacglcnacman(man(manman)manman)manmanman) (glc-B)

Reaction: beta-D-glucose (MNXM1364060) + Asn(-b1)GlcNAc(4-b1)GlcNAc(4-b1)Man[(6-a1)Man[(6-a1)Man(2-a1)Man](3-a1)Man(2-a1)Man](3-a1)Man(2-a1)Man(2-a1)Man (MNXM147045) = Asn(-b1)GlcNAc(4-b1)GlcNAc(4-b1)Man[(6-a1)Man[(6-a1)Man(2-a1)Man](3-a1)Man(2-a1)Man](3-a1)Man(2-a1)Man(2-a1)Man(3-a1)Glc (MNXM147046) + H2O (WATER)
Not balanced or not checked.

The same reaction in each source database:
- BiGG MG3B (Glucan 1,3-alpha-glucosidase (asnglcnacglcnacman(man(manman)manman)manmanman) (glc-B)): D-Glucose + Asn(-b1)GlcNAc(4-b1)GlcNAc(4-b1)Man[(6-a1)Man[(6-a1)Man(2-a1)Man](3-a1)Man(2-a1)Man](3-a1)Man(2-a1)Man(2-a1)Man = H2O H2O + Asn(-b1)GlcNAc(4-b1)GlcNAc(4-b1)Man[(6-a1)Man[(6-a1)Man(2-a1)Man](3-a1)Man(2-a1)Man](3-a1)Man(2-a1)Man(2-a1)Man(3-a1)Glc
- ModelSEED rxn35306 (glucan 1,3-alpha-glucosidase (asnglcnacglcnacman(man(manman)manman)manmanman) (glc-B); R_MG3B): H2O + Asn(-b1)GlcNAc(4-b1)GlcNAc(4-b1)Man[(6-a1)Man[(6-a1)Man(2-a1)Man](3-a1)Man(2-a1)Man](3-a1)Man(2-a1)Man(2-a1)Man(3-a1)Glc = beta-D-Glucose + Asn(-b1)GlcNAc(4-b1)GlcNAc(4-b1)Man[(6-a1)Man[(6-a1)Man(2-a1)Man](3-a1)Man(2-a1)Man](3-a1)Man(2-a1)Man(2-a1)Man
